SynGO synapse annotation of Nedd4
GO-CAM causal activity model. Organism: Mus musculus.
Rationale: Fig. 1b,h,i NEDD4 is synaptically localized. Literal "Specifically, the distribution of HA-Nedd4-1 changed from a diffuse pattern throughout dendrites and soma into a punctate pattern with tightly accumulated signal in dendritic spines (p < 0.001; Fig. 1A,C). Moreover, we found extensive colocalization of HA-Nedd4-1 with the postsynaptic density protein PSD-95 and juxtaposition to the presynaptic protein synapsin I (Fig. 1H,I), indicating a recruitment to synapses.". Experimental description: Experiment of immunohistochemistry are made in rat. Literal from M&M "Rat dissociated hippocampal or cortical neurons from postnatal day 1 pups of either sex were plated at a density of 45,000 cells/cm2 onto poly-d-lysine-coated coverslips, glass-bottomed 35 mm dishes (hippocampal cultures) 15/5/2017 Pim Experiments use a HA-tagged overexpression construct. The species of this was construct was **mouse**. Literal: "Mouse HA-tagged Nedd4-1 in pCDNA3.1(-) was purchased from the Addgene DNA repository."

Annotated activities:
1. activity of Nedd4 [PMID 25505317]
   occurs in: postsynaptic cytosol (part of glutamatergic synapse (part of hippocampal formation)) [PMID 25505317]

Gene products: Nedd4